Type: protein
Organism: Homo sapiens

Curated causal relations that act on it:
ABL1 (Tyrosine-protein kinase ABL1) down-regulates [this protein] by phosphorylation at Tyr164 (KTEEAIIySYGFATI).
  Evidence (PMID 23629659; Homo sapiens): We demonstrated that the er-resident human protein serine palmitoyltransferase long chain-1 ([this protein]), which is the first enzyme of sphingolipid biosynthesis, is phosphorylated at tyr(164) by the tyrosine kinase abl. this occurred through the specific abl-mediated phosphorylation of [this protein] on tyr164, leading to the attenuation of its activity.

Regulated entity: SPTLC1
Identifier: O15269
Protein name: Serine palmitoyltransferase 1